GNPDA1 (Homo sapiens): relations recorded in Recon X
The pairs below are inferred automatically from reactions and complexes. Any citations are for those, not for the pair itself.

GNPDA1 catalyses a step that follows the step catalysed by AMDHD2 [PMID 9438414, 9714720, 12616532, 12965206, 21073341, 22692205]; GFPT1 [PMID 1460020, 9438414, 9714720, 10198162, 11842094, 12616532 and 2 more]; GFPT2 [PMID 1460020, 9438414, 9714720, 10198162, 11842094, 12616532 and 2 more]; HK1 [PMID 9714720]; HK2 [PMID 9714720]; HK3 [PMID 9714720]; HKDC1 [PMID 9714720].
GNPDA1 catalyses a step that precedes the step catalysed by AKR1A1 [PMID 9714720, 12009299, 12669231]; AKR1B1 [PMID 9714720, 12009299, 12669231]; ALDH5A1 [PMID 4276999, 9714720, 11945275]; CTPS1 [PMID 9714720]; DCTD [PMID 7642519, 7685356, 9714720]; GFPT1 [PMID 1460020, 9438414, 9714720, 10198162, 11842094, 12616532 and 2 more]; GFPT2 [PMID 1460020, 9438414, 9714720, 10198162, 11842094, 12616532 and 2 more]; GLUL [PMID 8551033, 9359847, 9438414, 9714720, 12616532, 12965206 and 2 more]; GPI [PMID 819039, 2241164, 7989588, 8530082, 9438414, 9714720 and 5 more]; HIBCH [PMID 3888072, 9714720]; KIAA0319 [PMID 4276999, 9714720, 11945275]; LGSN [PMID 9714720]; MPI [PMID 3080572, 8307007, 9438414, 9525984, 9585601, 9714720 and 5 more]; PFKFB1 [PMID 2837207, 3052289, 7574501, 9438414, 9464277, 9714720 and 5 more]; PFKFB2 [PMID 2837207, 3052289, 7574501, 9438414, 9464277, 9714720 and 5 more]; PFKFB3 [PMID 2837207, 3052289, 7574501, 9438414, 9464277, 9714720 and 5 more]; PFKFB4 [PMID 2837207, 3052289, 7574501, 8830046, 9438414, 9464277 and 5 more]; PFKL [PMID 2960695, 6444721, 6451249, 7825568, 8117307, 9438414 and 4 more]; PFKM [PMID 2960695, 4241008, 6444721, 6451249, 7825568, 8117307 and 4 more]; PFKP [PMID 2960695, 4241008, 6444721, 6451249, 7825568, 8117307 and 4 more]; PNPO [PMID 6380540, 9714720]; RHBG [PMID 1417776, 8595899, 9714720, 10444453, 11024028, 12920597 and 2 more]; SLC12A1 [PMID 7629105, 8640224, 9714720, 10617769, 12657561, 12739168]; SLC12A4 [PMID 8663127, 9714720, 10187864, 10347194, 10600773, 12657561 and 1 more]; SLC12A6 [PMID 8663127, 9714720, 10187864, 10347194, 10600773, 12657561 and 1 more].
GNPDA1 catalyses a step that precedes the step catalysed by SLC12A7 [PMID 8663127, 9714720, 10187864, 10347194, 10600773, 12657561 and 1 more]; SLC24A2 [PMID 9478004, 9714720, 10484410, 10662833, 11294880, 12379639 and 1 more]; SLC9A1 [PMID 2536298, 2581505, 7631746, 8199403, 8595899, 9714720 and 2 more]; SLC9A2 [PMID 2536298, 2581505, 7631746, 8199403, 8595899, 9714720 and 2 more]; SLC9A3 [PMID 2536298, 2581505, 7631746, 8199403, 8595899, 9714720 and 2 more]; TALDO1 [PMID 9438414, 9714720, 11283793, 12616532, 12965206, 15877206 and 4 more]; TKT [PMID 9714720]; TKTL2 [PMID 9714720].
GNPDA1 controls consumption of D-glucosamine 6-phosphate [PMID 9714720].
GNPDA1 controls production of D-fructose 6-phosphate(2-) [PMID 9714720]; ammonium [PMID 9438414, 9714720, 12616532, 12965206].